An enzyme

Reaction:
* protein L-arginine + H2O = protein L-citrulline + NH3

Reactions in KEGG:
* Protein-L-arginine + H2O <=> Protein L-citrulline + Ammonia (R02621)

Substrates:
* protein L-arginine; H2O

Products:
* protein L-citrulline; NH3

The enzyme described above: protein-arginine deiminase
EC 3.5.3.15
Class: Hydrolases > Acting on carbon-nitrogen bonds, other than peptide bonds > In linear amidines
Systematic name: protein-L-arginine iminohydrolase
Also called: peptidylarginine deiminase; PAD

Comment:
* Also acts on N-acyl-L-arginine and, more slowly, on L-arginine esters.

Orthologs:
* protein-arginine deiminase (K01481): human PADI2, PADI1, PADI6, PADI3
* protein-arginine deiminase 4 (PADI4, PAD4, K24669): human PADI4

History:
* EC 3.5.3.15 created 1983

References:
* Fujisaki M and Sugawara K. Properties of peptidylarginine deiminase from the epidermis of newborn rats. J Biochem (Tokyo) 89:257-63 (1981) PMID:7217033
